Heparan sulfate proteoglycan (HSPG) protein family organization and HS biosynthesis
Heparan Sulfate Proteoglycans as Emerging Players in Synaptic Specificity. Giuseppe Condomitti, et al. Front Mol Neurosci. 2018;11:14. PMC5790772, F1

Heparan sulfate proteoglycan (HSPG) protein family organization and HS biosynthesis. (A) Major HSPG protein families. Membrane-bound HSPGs can be distinguished in glypicans and syndecans. Glypicans are characterized by a globular protein domain (gray) and a stalk-like domain that contains three attachment sites for HS chains (blue). These molecules are attached to the external leaflet of the cell membrane through a glycosylphosphatidylinositol (GPI)-anchor (light blue). The transmembrane syndecans are characterized by the presence of three HS chains at the N-terminal portion of the protein. The syndecan intracellular tail contains two conserved regions: the C1 domain (dark gray) and C2 (light gray). (B) The major secreted HSPGs are Agrin and Perlecan. Agrin carries its HS chains in a central domain and is characterized by the presence of several follistatin domains. Perlecan presents HS chains only at the N-terminal portion of the protein. Its core protein organization is characterized by the presence of multiple conserved domains, such as the immunoglobulin domain. (C) The HS chain biosynthetic pathway: (I) HS biosynthesis starts with the attachment of a tetrasaccharide linker to specific serine residues. (II) The EXT family of co-polymerases mediates the elongation of the HS chain by adding disaccharide units composed of glucuronic acid (purple) and N-acetylglucosamine (ocher). (III) Subsequently, the enzyme NDST mediates the simultaneous sulfation and de-acetylation of specific N-acetylglucosamine residues. (IV) The C5-epimerase induces the epimerization of glucuronic acid to iduronic acid (IdoA). (V–VII) The subsequent action of the enzymes HS2ST, HS6ST and HS3ST mediates the attachment of sulfate groups to specific saccharide residues.

Automatic matches of the figure's words to Homo sapiens gene names (unchecked): SEA, C2, EXT1, C5
